# dephospho-CoA kinase (Dephospho-CoA kinase, coaE, UniProt P0A6I9)

Organism: Escherichia coli K-12
EC: 2.7.1.24

## Function
Catalyzes the phosphorylation of the 3'-hydroxyl group of dephosphocoenzyme A to form coenzyme A.

## Reactions catalysed
Dephospho-CoA + Adenosine triphosphate => Hydrogen Ion + Adenosine diphosphate + Coenzyme A